2'-deoxyadenosine
Oryctolagus cuniculus, Comparative Toxicogenomics Database, MeSH C058118

2'-deoxyadenosine results in decreased activity of protein:
- GNMT (PMID 15181470)
